TUBB6 (Homo sapiens): relations recorded in Comparative Toxicogenomics Database
Pathway Commons computed the links between genes from records about chemicals. Many just mean that two genes share a chemical or a treatment in the cited papers.

TUBB6 has its expression controlled by FGF2 [PMID 37664457]; NOG [PMID 27188386]; PIK3CA [PMID 20453058]; PPARA [PMID 19710929].
TUBB6 is affected by (-)-epigallocatechin 3-gallate [PMID 31195006]; 17beta-estradiol [PMID 16474171, 19484750, 31614463]; 2,4-dibromophenyl 2,4,6-tribromophenyl ether [PMID 31675489]; 4,4'-sulfonyldiphenol [PMID 31601247]; Arsenic [PMID 25304211, 35994080]; Bisphenol B [PMID 34186270]; CGP 52608 [PMID 28238834]; Lactic Acid [PMID 30851411]; aflatoxin B1 [PMID 20106945, 21632981, 21641981, 23630614, 25378103, 27153756 and 1 more]; all-trans-retinoic acid [PMID 33167477]; benzo[a]pyrene [PMID 20106945, 20504355, 21632981, 21871943, 22228805, 22316170 and 4 more]; benzo[a]pyrene diol epoxide I [PMID 20382639, 26238291]; bis(2-ethylhexyl) phthalate [PMID 31163220]; bisphenol A [PMID 16474171, 30903817, 32145629, 34186270, 37567409]; butan-1-ol [PMID 29432896]; cadmium dichloride [PMID 24982889, 26472689]; calcitriol [PMID 21592394]; carbamazepine [PMID 25979313]; clozapine [PMID 34122009]; cobalt dichloride [PMID 19320972]; copper(II) oxide [PMID 22077320, 25470785]; copper(II) sulfate [PMID 19549813]; cyclosporin A [PMID 20106945, 21632981, 25562108]; decabromodiphenyl ether [PMID 31675489]; dorsomorphin [PMID 27188386].
TUBB6 is affected by doxorubicin [PMID 20211217, 29385562, 29803840]; genistein [PMID 16474171]; glycidyl methacrylate [PMID 36641056]; hydralazine [PMID 17183730]; ivermectin [PMID 32959892]; leflunomide [PMID 24136188, 28988120]; methylmercury chloride [PMID 23179753, 28001369]; nickel atom [PMID 25583101]; paracetamol [PMID 22230336, 33387578]; phenylmercury acetate [PMID 26272509, 27188386]; picoxystrobin [PMID 33512557]; pirinixic acid [PMID 19710929]; polychlorobiphenyl [PMID 16474171]; quercetin [PMID 21632981]; silicon dioxide [PMID 25895662]; sodium arsenite [PMID 28589171, 29361514, 30528433, 34032870]; temozolomide [PMID 31758290]; testosterone [PMID 21592394]; tris(2-butoxyethyl) phosphate [PMID 29024780]; valproic acid [PMID 17183730, 17292431, 23179753, 25979313, 27188386, 29154799].
TUBB6 is in a complex with RORA.